Curated chemical-gene interactions, Comparative Toxicogenomics Database
Organism: Caenorhabditis elegans

The compound results in decreased activity of protein:
- ACHE (PMID 18569613)

Compound: methamidophos (MeSH C014655)
